Curated model of A. baumannii ATCC 19606 (BioModels MODEL2406250008): Riboflavin metabolism; rn01100 Metabolic pathways
Organism: Acinetobacter baumannii ATCC 19606 = CIP 70.34 = JCM 6841
9 reactions and 7 genes.

reaction | equation | compartment | EC | gene rule | PMID
R00425: GTP 7,8-8,9-dihydrolase (diphosphate-forming) | GTP + 3 H2O -> 2,5-Diamino-6-(5-phospho-D-ribosylamino)pyrimidin-4(3H)-one + Formate + Diphosphate | cytoplasm | 3.5.4.25 | PROKKA_01287 or PROKKA_01535 | -
R03459: 2,5-Diamino-6-hydroxy-4-(5-phosphoribosylamino)-pyrimidine 2-aminohydrolase | 2,5-Diamino-6-(5-phospho-D-ribosylamino)pyrimidin-4(3H)-one + H2O -> 5-Amino-6-(5'-phosphoribosylamino)uracil + Ammonia | cytoplasm | 3.5.4.26 | PROKKA_00901 | -
R03458: 5-amino-6-(5-phosphoribitylamino)uracil:NADP+ 1'-oxidoreductase | 5-Amino-6-(5'-phosphoribosylamino)uracil + NADPH + H+ -> 5-Amino-6-(5'-phospho-D-ribitylamino)uracil + NADP+ | cytoplasm | 1.1.1.193 | PROKKA_00901 | -
R07280: phosphatase | 5-Amino-6-(5'-phospho-D-ribitylamino)uracil + H2O -> 5-Amino-6-(1-D-ribitylamino)uracil + Orthophosphate | cytoplasm | 3.1.3.- | - | -
R04457: 5-amino-6-(D-ribitylamino)uracil butanedionetransferase | L-3,4-Dihydroxybutan-2-one 4-phosphate + 5-Amino-6-(1-D-ribitylamino)uracil -> 6,7-Dimethyl-8-(D-ribityl)lumazine + Orthophosphate + 2 H2O | cytoplasm | 2.5.1.78 | PROKKA_01288 | -
R00066: 6,7-Dimethyl-8-(1-D-ribityl)lumazine:6,7-dimethyl-8-(1-D-ribityl)lumazine 2,3-butanediyltransferase | 2 6,7-Dimethyl-8-(D-ribityl)lumazine -> Riboflavin + 5-Amino-6-(1-D-ribitylamino)uracil | cytoplasm | 2.5.1.9 | PROKKA_00899 | -
R00549: ATP:riboflavin 5'-phosphotransferase | Riboflavin + ATP -> FMN + ADP | cytoplasm | 2.7.1.26 | PROKKA_01104 | -
R00161: ATP:FMN adenylyltransferase | FMN + ATP -> FAD + Diphosphate | cytoplasm | 2.7.7.2 | PROKKA_01104 | -
R07281: D-ribulose 5-phosphate formate-lyase (L-3,4-dihydroxybutan-2-one 4-phosphate-forming) | D-Ribulose 5-phosphate -> L-3,4-Dihydroxybutan-2-one 4-phosphate + Formate | cytoplasm | 4.1.99.12 | PROKKA_01287 or PROKKA_00372 | -